TRGV1 (Homo sapiens): relations recorded in Comparative Toxicogenomics Database

TRGV1 is affected by S-(1,2-dichlorovinyl)-L-cysteine [PMID 35811015].